Citrate hydro-lyase (cis-aconitate-forming) (Aconitate hydratase 1, acnA, UniProt P25516)

Organism: Escherichia coli K-12
EC: 4.2.1.3
Copies in the complex: 2

Reactions catalysed:
cis-Aconitic acid + Water => D-threo-Isocitric acid
Citric acid => Water + cis-Aconitic acid

Function:
Involved in metabolic process. May have an iron-responsive regulatory function.